RPL14: pathway-derived functional interactions
Reactome functional interaction network. Organism: Homo sapiens.

RPL14 acts on [catalysis, same complex, shared input] EEF1A1.
RPL14 acts on [catalysis] EIF2S1, EIF2S2, EIF2S3.
RPL14 acts on and is acted on by [catalysis, same complex, shared input] FAU, RPL10, RPL10A, RPL11, RPL12, RPL13, RPL13A, RPL15, RPL17, RPL18, RPL18A, RPL19, RPL21, RPL22, RPL23, RPL23A, RPL24, RPL26, RPL27, RPL27A, RPL28, RPL29, RPL3, RPL30, RPL31, RPL32, RPL34, RPL35, RPL35A, RPL36, RPL36A, RPL37, RPL37A, RPL38, RPL39, RPL4, RPL41, RPL5, RPL6, RPL7, RPL7A, RPL8, RPL9, RPLP0, RPLP1, RPLP2, RPS10, RPS11, RPS12, RPS13, RPS14, RPS15, RPS15A, RPS16, RPS17, RPS18, RPS19, RPS2, RPS20, RPS21, RPS23, RPS24, RPS25, RPS26, RPS27, RPS27A, RPS28, RPS29, RPS3, RPS3A, RPS4X, RPS4Y1, RPS5, RPS6, RPS7, RPS8, RPS9, RPSA, UBA52.
RPL14 is acted on by [activation] DNAJC3, GRSF1.
RPL14 is acted on by [catalysis, same complex, shared input] SECISBP2.
RPL14 is acted on by [catalysis] SEC11A, SEC11C, SPCS1, SPCS2, SPCS3.
RPL14 is functionally linked, without direction, to [same complex, shared input] CASC3, DDOST, EEFSEC, EIF4A3, EIF4G1, EIF5B, ETF1, GSPT1, GSPT2, IMPACT, MAGOH, MAGOHB, NCBP1, NCBP2, PABPC1, PPP2CA, PPP2R1A, PPP2R2A, RBM8A, RNPS1, RPN1, RPN2, SEC61B, SEC61G, SMG1, SMG5, SMG6, SMG7, SMG8, SMG9, SRP14, SRP19, SRP54, SRP68, SRP72, SRP9, SRPRA, SRPRB, SSR1, SSR2, SSR3, SSR4, TRAM1, UPF1, UPF2, UPF3A, UPF3B.
RPL14 is functionally linked, without direction, to [same complex] EIF2AK4, GCN1.
RPL14 is functionally linked, without direction, to [shared input] DCP1A, EEF2, EIF1AX, PNRC2.